Computational analysis of cyclic (diacyloxyiodo)arenes
PMC12463073
